L-Isoleucyl-tRNA(Ile) (cpd12256) in ModelSEED biochemistry

formula C26H39N6O17P2R2, charge -1, mass 365.0

KEGG C03127; BiGG iletrna

Formed in:
- Protein <=> L-Isoleucyl-tRNA(Ile) (rxn05788)
- ATP + L-Isoleucine + tRNA(Ile) <=> PPi + AMP + H+ + L-Isoleucyl-tRNA(Ile) (rxn06440, EC 6.1.1.5)
- ATP [inside] + L-Isoleucine [outside] + tRNA(Ile) [inside] <=> PPi [inside] + AMP [inside] + H+ [outside] + L-Isoleucyl-tRNA(Ile) [inside] (rxn13019)
Consumed in:
- 4.2 ATP + 0.05 L-Lysyl-tRNA + 0.13 L-Alanyl-tRNA + 0.07 L-Leucyl-tRNA + 0.03 L-Arginyl-tRNA + 0.04 Gln-tRNA(Gln) + 0.2 Glycyl-tRNA(Gly) + 0.02 L-Methionyl-tRNA + 0.04 L-Seryl-tRNA(Ser) + 0.08 L-Valyl-tRNA(Val) + 0.04 L-Prolyl-tRNA(Pro) + 0.02 L-Tyrosyl-tRNA(Tyr) + 0.04 L-Aspartyl-tRNA(Asp) + 0.04 L-Glutamyl-tRNA-Glu + 0.01 L-Histidyl-tRNA(His) + 0.05 L-Threonyl-tRNA(Thr) + 0.02 L-Cysteinyl-tRNA(Cys) + 0.05 L-Isoleucyl-tRNA(Ile) + 0.04 Asn-tRNA(Asn) + 0.02 L-Phenylalanyl-tRNA(Phe) + 0.01 L-Tryptophanyl-tRNA(Trp) <=> 4.2 ADP + 4.2 Phosphate + 0.0988 Protein + 0.02 tRNA(Tyr) + 0.13 tRNA(Ala) + 0.03 tRNA(Arg) + 0.04 tRNA(Asn) + 0.04 tRNA(Asp) + 0.02 tRNA(Cys) + 0.04 tRNA(Gln) + 0.04 tRNA-Glu + 0.2 tRNA(Gly) + 0.01 tRNA(His) + 0.05 tRNA(Ile) + 0.07 tRNA(Leu) + 0.05 tRNA(Lys) + 0.02 tRNA(Met) + 0.02 tRNA(Phe) + 0.04 tRNA(Pro) + 0.04 tRNA(Ser) + 0.05 tRNA(Thr) + 0.01 tRNA(Trp) + 0.08 tRNA(Val) (rxn12192)
- 19974 H2O + 19944 GTP + 1083 L-Alanyl-tRNA + 777 L-Leucyl-tRNA + 449 L-Arginyl-tRNA + 524 Gln-tRNA(Gln) + 934 Glycyl-tRNA(Gly) + 257 L-Methionyl-tRNA + 598 L-Seryl-tRNA(Ser) + 596 L-Valyl-tRNA(Val) + 436 L-Prolyl-tRNA(Pro) + 253 L-Tyrosyl-tRNA(Tyr) + 660 L-Aspartyl-tRNA(Asp) + 612 L-Glutamyl-tRNA-Glu + 177 L-Histidyl-tRNA(His) + 566 L-Threonyl-tRNA(Thr) + 107 L-Cysteinyl-tRNA(Cys) + 506 L-Isoleucyl-tRNA(Ile) + 507 Asn-tRNA(Asn) + 330 L-Phenylalanyl-tRNA(Phe) + 125 L-Tryptophanyl-tRNA(Trp) + 505 L-Lysine-tRNA (Lys) <=> 19944 Phosphate + 19944 GDP + 28346 H+ + 253 tRNA(Tyr) + 1083 tRNA(Ala) + 449 tRNA(Arg) + 507 tRNA(Asn) + 660 tRNA(Asp) + 107 tRNA(Cys) + 524 tRNA(Gln) + 612 tRNA-Glu + 934 tRNA(Gly) + 177 tRNA(His) + 506 tRNA(Ile) + 777 tRNA(Leu) + 505 tRNA(Lys) + 257 tRNA(Met) + 330 tRNA(Phe) + 436 tRNA(Pro) + 598 tRNA(Ser) + 566 tRNA(Thr) + 125 tRNA(Trp) + 596 tRNA(Val) + protein for shewanella MR-1 (aerobic growth) (rxn13742)
- L-Isoleucyl-tRNA(Ile) <=> tRNA(Ile) + L-Isoleucine_biomass (rxn31123)
- L-Isoleucyl-tRNA(Ile) <=> tRNA(Ile) + C00407_biomass (rxn31615)